Measured equilibrium constants and enthalpies of enzyme-catalysed reactions
3-hydroxybenzyl alcohol(aq) + NADP(aq) = 3-hydroxybenzaldehyde(aq) + NADPH(aq)
  Forrester P.I.; Gaucher G.M.; Biochemistry; 11 1108 (1972). Method: spectrophotometry. Buffer: N-tris(hydroxymethyl)methyl-2-aminoethanesulfonic acid.
  - K' 0.18, T 303.15 K, pH 7.6, rating C

Thermodynamics of the reactions of 3-hydroxybenzyl-alcohol dehydrogenase (EC 1.1.1.97), NIST TECRDB.